Curated chemical-gene interactions, Comparative Toxicogenomics Database
Organism: Salmo salar

The compound results in increased expression of mRNA:
- CDKN1B, CYP1A, ESR1, INSIG1, VTG1 (PMID 28988043)
- HSP70, IL1B, SQSTM1, TLR8 (PMID 27117342)

The compound results in decreased expression of mRNA:
- AR, DNMT3AA, FOS (PMID 28988043)
- SOD1, TXN (PMID 27117342)

Interactions in context:
- [4-nonylphenol co-treated with the compound co-treated with Hexachlorocyclohexane co-treated with o,p'-DDT co-treated with Chlorodiphenyl (54% Chlorine)] results in increased activity of CYP1A protein (PMID 10856602)
- the compound promotes the reaction [ESR1 protein binds to ESR1 protein] (PMID 15891078)

Effects on cell and tissue processes:
- the compound affects carbohydrate metabolic process, in Hepatocytes (PMID 28988043)
- the compound results in increased cell death, in Hepatocytes (PMID 28988043)
- the compound affects DNA methylation, in Hepatocytes (PMID 28988043)
- the compound affects glutamate metabolic process, in Hepatocytes (PMID 28988043)
- the compound results in increased negative regulation of cell growth, in Kidney (PMID 27117342)
- the compound results in increased positive regulation of inflammatory response, in Kidney (PMID 27117342)

Compound: bisphenol A (MeSH C006780)
